MNXR157945: Lumped glycosyltransferase reactions group O:51: glucosyltransferase, acetyl-galactosaminyltransferase, acetyl-glucosaminyltransferase, galactosyltransferase

Reaction: Periplasmic O antigen group O:51 repeat unit on undecaprenyl diphosphate carrier + 4 UDP = UDP-N-acetyl-alpha-D-galactosamine + UDP-N-acetyl-alpha-D-glucosamine + UDP-alpha-D-galactose + Undecaprenyl diphospho N-acetyl-glucosamine + UDP-alpha-D-glucose
Not balanced or not checked.
Compounds:
- Periplasmic O antigen group O:51 repeat unit on undecaprenyl diphosphate carrier (MNXM1094374; biggM:udcdpglcnac_a1_3_galnac_b1_3_gal_b1_3_glcnac_a1_4_glc)
- UDP (MNXM1102128; chebi:58223), C9H11N2O12P2, charge -3, SMILES O=C1C=CN([C@@H]2O[C@H](COP(=O)([O-])OP(=O)([O-])[O-])[C@@H](O)[C@H]2O)C(=O)N1
- UDP-N-acetyl-alpha-D-galactosamine (MNXM1100890; chebi:67138), C17H25N3O17P2, charge -2, SMILES CC(=O)N[C@H]1[C@@H](OP(=O)([O-])OP(=O)([O-])OC[C@H]2O[C@@H](N3C=CC(=O)NC3=O)[C@H](O)[C@@H]2O)O[C@H](CO)[C@H](O)[C@@H]1O
- UDP-N-acetyl-alpha-D-glucosamine (MNXM1104529; chebi:57705), C17H25N3O17P2, charge -2, SMILES CC(=O)N[C@H]1[C@@H](OP(=O)([O-])OP(=O)([O-])OC[C@H]2O[C@@H](N3C=CC(=O)NC3=O)[C@H](O)[C@@H]2O)O[C@H](CO)[C@@H](O)[C@@H]1O
- UDP-alpha-D-galactose (MNXM1104754; chebi:66914), C15H22N2O17P2, charge -2, SMILES O=C1C=CN([C@@H]2O[C@H](COP(=O)([O-])OP(=O)([O-])O[C@H]3O[C@H](CO)[C@H](O)[C@H](O)[C@H]3O)[C@@H](O)[C@H]2O)C(=O)N1
- Undecaprenyl diphospho N-acetyl-glucosamine (MNXM1363753; biggM:unaga), C63H103NO12P2, charge -2, SMILES CC(=O)NC1C(OP(=O)([O-])OP(=O)([O-])OCC=C(C)CCC=C(C)CCC=C(C)CCC=C(C)CCC=C(C)CCC=C(C)CCC=C(C)CCC=C(C)CCC=C(C)CCC=C(C)CCC=C(C)C)OC(CO)C(O)C1O
- UDP-alpha-D-glucose (MNXM1364019; chebi:58885), C15H22N2O17P2, charge -2, SMILES O=C1C=CN([C@@H]2O[C@H](COP(=O)([O-])OP(=O)([O-])O[C@H]3O[C@H](CO)[C@@H](O)[C@H](O)[C@H]3O)[C@@H](O)[C@H]2O)C(=O)N1

The same reaction in each source database:
- BiGG GTLOA51 (Lumped glycosyltransferase reactions group O:51: glucosyltransferase, acetyl-galactosaminyltransferase, acetyl-glucosaminyltransferase, galactosyltransferase): 4 UDP C9H11N2O12P2 + Periplasmic O antigen group O:51 repeat unit on undecaprenyl diphosphate carrier = UDP-N-acetyl-D-glucosamine + UDPglucose + UDPgalactose + Undecaprenyl diphospho N-acetyl-glucosamine + UDP-N-acetyl-D-galactosamine
